PDC1, indolepyruvate decarboxylase 1 (Saccharomyces cerevisiae S288c)

Lipid-related gene in the LIPID MAPS Proteome Database (LMP007369). Gene ID 850733. UniProt P06169.

Synonyms: -
Alternate names: indolepyruvate decarboxylase 1
EC Number: 4.1.1.-
Catalytic Activity: 3-(indol-3-yl)pyruvate = 2-(indol-3- yl)acetaldehyde + CO(2). {ECO:0000269 PubMed:4687392}.
Catalytic Activity: A 2-oxo acid + an aldehyde = A 2-hydroxy ketone + CO(2). {ECO:0000269 PubMed:4687392}.
Catalytic Activity: A 2-oxo acid = an aldehyde + CO(2). {ECO:0000269 PubMed:4687392}.
Catalytic Activity: An aldehyde + an aldehyde = A 2-hydroxy ketone. {ECO:0000269 PubMed:4687392}.
Catalytic Activity: Phenylpyruvate = phenylacetaldehyde + CO(2). {ECO:0000269 PubMed:4687392}.
Catalytic Activity: Pyruvate = Acetaldehyde + CO(2). {ECO:0000269 PubMed:4687392}.
Cofactor: Name=Mg(2+); Xref=ChEBI:CHEBI:18420; Note=Binds 1 Mg(2+) per subunit.;
Cofactor: Name=thiamine diphosphate; Xref=ChEBI:CHEBI:58937; Note=Binds 1 thiamine pyrophosphate per subunit.;
Enzyme Regulation: Allosterically activated by substrate.
Function: Major of three pyruvate decarboxylases (PDC1, PDC5, PDC6) implicated in the nonoxidative conversion of pyruvate to acetaldehyde and carbon dioxide during alcoholic fermentation. Most of the produced acetaldehyde is subsequently reduced to ethanol, but some is required for cytosolic acetyl-CoA production for biosynthetic pathways. The enzyme is also one of five 2-oxo acid decarboxylases (PDC1, PDC5, PDC6, ARO10, and THI3) able to decarboxylate more complex 2-oxo acids (alpha-ketoacids) than pyruvate, which seem mainly involved in amino acid catabolism. Here the enzyme catalyzes the decarboxylation of amino acids, which, in a first step, have been transaminated to the corresponding 2-oxo acids. In a third step, the resulting aldehydes are reduced to alcohols, collectively referred to as fusel oils or alcohols. Its preferred substrates are the transaminated amino acids valine, isoleucine, phenylalanine, and tryptophan, whereas leucine is no substrate. In a side-reaction the carbanionic intermediate (or active aldehyde) generated by decarboxylation or by activation of an aldehyde can react with an aldehyde via condensation (or carboligation) yielding a 2-hydroxy ketone, collectively called acyloins. {ECO:0000269 PubMed:10231381, ECO:0000269 PubMed:10234824, ECO:0000269 PubMed:10753893, ECO:0000269 PubMed:11141278, ECO:0000269 PubMed:12499363, ECO:0000269 PubMed:12902239, ECO:0000269 PubMed:4687392, ECO:0000269 PubMed:8866484, ECO:0000269 PubMed:9341119, ECO:0000269 PubMed:9748245}.
Induction: Protein expression is strongly induced by high concentrations of fermentable carbon sources and under anaerobic growth conditions and is repressed by ethanol. Protein expression level is also autoregulated through an unknown mechanism.
Pathway: Amino-acid degradation; Ehrlich pathway.
Pathway: Fermentation; ethanol fermentation.
Ptm: Cleavage of N-terminal methionine and N-terminal acetylation by NAT1/ARD1. {ECO:0000269 PubMed:10545125, ECO:0000269 PubMed:9298649}.
Similarity: Belongs to the TPP enzyme family. {ECO:0000305}.
Subcellular Location: Cytoplasm {ECO:0000269 PubMed:14562095}. Nucleus {ECO:0000269 PubMed:14562095}.
Subunit: Homotetramer. {ECO:0000269 PubMed:10651824, ECO:0000269 PubMed:8512926, ECO:0000269 PubMed:8604141}.
GO function: branched-chain-2-oxoacid decarboxylase activity (IMP); magnesium ion binding (IEA); pyruvate decarboxylase activity (IDA); thiamine pyrophosphate binding (IEA)
GO process: aromatic amino acid family catabolic process to alcohol via Ehrlich pathway (IGI); branched-chain amino acid catabolic process (IEA); glucose catabolic process to ethanol (IDA); L-phenylalanine catabolic process (IGI); pyruvate metabolic process (IDA); tryptophan catabolic process (IGI)
GO component: cytosol (IDA); nucleus (IDA)
Domains: DHS-like NAD/FAD-binding domain; TPP-binding enzyme, conserved site; Thiamin diphosphate-binding fold; Thiamine pyrophosphate (TPP)-dependent enzyme; Thiamine pyrophosphate enzyme, C-terminal TPP-binding; Thiamine pyrophosphate enzyme, N-terminal TPP-binding domain; Thiamine pyrophosphate enzyme, central domain